Curated chemical-gene interactions, Comparative Toxicogenomics Database
Organism: Chlorocebus aethiops

Interactions in context:
- the compound binds to and results in increased activity of PPARA protein (PMID 16239165)

Compound: pirinixic acid (MeSH C006253)
